Automatic matches of the figure's words to Homo sapiens gene names (unchecked): CS, LDHA, IDH2, IDH1

Caption: (A) In proliferating cells under normoxic conditions, citrate is synthesized from both glucose and glutamine. Glucose carbon provides acetyl-CoA through the activity of PDH. Glutamine carbon provides oxaloacetate through oxidative mitochondrial metabolism dependent on NAD+. Glucose-derived acetyl-CoA and glutamine-derived oxaloacetate condense to form citrate via the activity of citrate synthase (CS). Citrate can be exported to the cytosol for lipid synthesis. (B) In cells proliferating in hypoxia and/or with HIF-1 activation, glucose is diverted away from mitochondrial acetyl-CoA and citrate production. Citrate can be maintained through an alternative pathway of reductive carboxylation, which we propose to rely on reverse flux of glutamine-derived α-ketoglutarate through IDH2. This reverse flux in the mitochondria would promote electron export from the mitochondria when the activity of the electron transport chain is inhibited because of the lack of oxygen as an electron acceptor. Mitochondrial reverse flux can be accomplished by NADH conversion to NADPH by mitochondrial transhydrogenase and the resulting NADPH use in α-ketoglutarate carboxylation. When citrate/isocitrate is exported to the cytosol, some may be metabolized in the oxidative direction by IDH1 and contribute to a shuttle that produces cytosolic NADPH.
Paper: Metabolic Reprogramming: A Cancer Hallmark Even Warburg Did Not Anticipate. Patrick S. Ward, et al. Cancer Cell. ;21(3):297-308. PMC3311998, F6
Pathway figure: Metabolic Reprogramming: A Cancer Hallmark Even Warburg Did Not Anticipate
